An enzyme

## Reaction
* (2R)-2-phospho-3-sulfolactate + H2O = (2R)-3-sulfolactate + phosphate

## Reactions in KEGG
* (2R)-O-Phospho-3-sulfolactate + H2O <=> (2R)-3-Sulfolactate + Orthophosphate (R05789)

## Substrates
* (2R)-2-phospho-3-sulfolactate; H2O

## Products
* (2R)-3-sulfolactate; phosphate

## Pathways
* Methane metabolism (map00680)
* Metabolic pathways (map01100)
* Microbial metabolism in diverse environments (map01120)

This enzyme is 2-phosphosulfolactate phosphatase.
EC 3.1.3.71
Class: Hydrolases > Acting on ester bonds > Phosphoric-monoester hydrolases
Systematic name: (R)-2-phospho-3-sulfolactate phosphohydrolase
Also called: (2R)-phosphosulfolactate phosphohydrolase; ComB phosphatase

## Comment
* Requires Mg2+. The enzyme from Methanococcus jannaschii acts on both stereoisoimers of the substrate and also hydrolyses a number of phosphate monoesters of (S)-2-hydroxycarboxylic acids, including 2-phosphomalate, 2-phospholactate and 2-phosphoglycolate. This enzyme can also hydrolyse phosphate monoesters of (R)-2-hydroxycarboxylic acids such as (S)-2-phospho-3-sulfolactate and (R)-2-phosphomalate, which, presumably, bind to the enzyme in opposite orientations.

## Orthologs
* 2-phosphosulfolactate phosphatase (comB, K05979)

## History
* EC 3.1.3.71 created 2002

## References
* Graham DE et al. Identification of coenzyme M biosynthetic 2-phosphosulfolactate phosphatase. A member of a new class of Mg(2+)-dependent acid phosphatases. Eur J Biochem 268:5176-88 (2001) PMID:11589710
